RARalpha-NCOA2 activated retinoic acid receptor complex
Organism: Homo sapiens
Complex Portal accession: CPX-666
Also called: NR1B1-NCOA2 complex; RAR-SRC2 complex; RARA-NCOA2 activated retinoic acid receptor complex
Assembly: Heterotetramer

Member of the nuclear receptor (NR) family of ligand-regulated transcription factor complexes controlling the expression of numerous genes with a role in cellular differentiation, proliferation and apoptosis. The all-trans retinoic acid receptor (RARA) is an important member of the nuclear receptor family because it forms heterodimers with many other receptors, including 9-cis retinoic acid receptors (retinoid X receptor, RXRs). Like other NRs, RARA contains DNA-binding and ligand-binding domains (DBD, LBD). In the absence of agonist, the complex recruits the corepressor proteins NCoR or SMRT and associated factors such as histone deacetylases or DNA-methyl transferases that may lead to an inactive condensed chromatin structure, preventing transcription. Upon ligand binding, RARs undergo a conformational change that results in the release of corepressors and transcriptional coactivators, such as NCOA2, are recruited to the LBD which activates transcription.

Properties: Coactivator NCOA2 contains an LXXLL motif (where X is any amino acid) which forms strong ligand-dependent interactions with members of the retinoic acid receptor superfamily of proteins.

Gene Ontology: transcription regulator complex (GO:0005667); positive regulation of transcription from RNA polymerase II promoter (GO:0045944); RNA polymerase II regulatory region sequence-specific DNA binding (GO:0000977); retinoic acid-responsive element binding (GO:0044323); retinoic acid binding (GO:0001972); nuclear receptor activity (GO:0004879)

Components:
1. RARA (Retinoic acid receptor alpha, UniProt P10276), 2 copies
2. NCOA2 (Nuclear receptor coactivator 2, UniProt Q15596), 2 copies

Ligands: all-trans-retinoic acid (CHEBI:15367)
Evidence: physical interaction evidence used in manual assertion (ECO:0000353); intact:EBI-15860659
References: PMID 22642567, PMID 9430642